Pathway figure: Mechanistic basis of Klac in regulating gene expression and downstream pathways
Paper: Emerging role of histone and non-histone lactylation in metabolic reprogramming of female-specific malignancies. Cheng Sun, et al. World J Surg Oncol. 2026;24(NA). PMC12798001, F2
Automatic matches of the figure's words to Homo sapiens gene names (unchecked): USP39, CDK2, PGK1, MTOR

Caption: Mechanistic basis of Klac in regulating gene expression and downstream pathways. This is exemplified by histone H3K18lac and non-histone protein ACAA2-K214lac, respectively. H3K18lac enriches at the promoter region of the c-Myc gene and activates its expression. Moreover, H3K18lac promotes USP39 transcription, leading to stabilization of the glycolytic enzyme PGK1, which in turn activates the PI3K/AKT pathway. For non-histone Klac, ACAA2-K214lac activates fatty acid (FA) metabolism. The resulting accumulation of free fatty acids (FFAs) stimulates autophagy and accelerates the cell cycle, thereby fueling tumor growth [61]. Together, these mechanisms collectively promote the progression of female-specific malignancies. Klac Lysine lactylation, ACAA2-K214lac Acetyl-CoA acyltransferase 2 lysine 214 lactylation, c-Myc MYC proto-oncogene, bHLH transcription factor, USP39 Ubiquitin specific peptidase 39, PGK1 Phosphoglycerate kinase 1, PI3K Phosphoinositide 3-kinase, AKT AKT serine/threonine protein kinase, mTOR mechanistic target of rapamycin kinase, LC3 Microtubule associated protein 1 light chain 3 alph, p62 sequestosome-1, CDK Cyclin-dependent kinase
